PAH (phenylalanine hydroxylase)
Homo sapiens, PhosphoSitePlus regulatory sites

Protein type: Amino Acid Metabolism - phenylalanine, tyrosine and tryptophan biosynthesis; EC 1.14.16.1; Oxidoreductase
UniProt: P00439

Modified sites with a known effect (1):
- S16 phosphorylation: PGLGRKLsDFGQETS | function: molecular association, regulation; protein conformation; enzymatic activity, induced | protein binding: PAH (disrupted) | note: PAH G46S mutant; The conformational change is around the phosphoserine and the catalytic domain (not global). | PMID 12185072; 15096628; 20937381
